Operon: wecH
Organism: Escherichia coli K-12 MG1655
Source: RegulonDB 14.5
Location: 3725887-3726882, forward strand
Promoter sequences: the transcription start is the capital letter

Genes in order:
1. wecH (b3561): O-acetyltransferase WecH

Transcription units:
- wecH; activated by Nac. Weak evidence.
